Reactions recorded in BMDB (Bos taurus)

DG(15:0/18:1(9Z)/0:0) + Tetracosanoyl-CoA => TG(15:0/18:1(9Z)/24:0) + Coenzyme A; enzyme: diacylglycerol o-acyltransferase 1
DG(15:0/18:2(9Z,12Z)/0:0) + Gamma-linolenoyl-CoA => TG(15:0/18:2(9Z,12Z)/18:3(6Z,9Z,12Z)) [iso6] + Coenzyme A; enzyme: diacylglycerol o-acyltransferase 1
DG(15:0/18:2(9Z,12Z)/0:0) + Eicosanoyl-CoA => TG(15:0/18:2(9Z,12Z)/20:0) + Coenzyme A; enzyme: diacylglycerol o-acyltransferase 1
DG(15:0/18:2(9Z,12Z)/0:0) + Gondoyl-CoA => TG(15:0/18:2(9Z,12Z)/20:1(11Z))[iso6] + Coenzyme A; enzyme: diacylglycerol o-acyltransferase 1
DG(15:0/18:2(9Z,12Z)/0:0) + 5Z,8Z,11Z,14Z-eicosatetraenonyl-CoA => TG(15:0/18:2(9Z,12Z)/20:4(5Z,8Z,11Z,14Z))[iso6] + Coenzyme A; enzyme: diacylglycerol o-acyltransferase 1
DG(15:0/18:2(9Z,12Z)/0:0) + Docosanoyl-CoA => TG(15:0/18:2(9Z,12Z)/22:0) + Coenzyme A; enzyme: diacylglycerol o-acyltransferase 1
DG(15:0/18:2(9Z,12Z)/0:0) + Erucoyl-CoA => TG(15:0/18:2(9Z,12Z)/22:1(13Z)) + Coenzyme A; enzyme: diacylglycerol o-acyltransferase 1
DG(15:0/18:2(9Z,12Z)/0:0) + Clupanodonyl CoA => TG(15:0/18:2(9Z,12Z)/22:5(7Z,10Z,13Z,16Z,19Z))[iso6] + Coenzyme A; enzyme: diacylglycerol o-acyltransferase 1
DG(15:0/18:2(9Z,12Z)/0:0) + Tetracosanoyl-CoA => TG(15:0/18:2(9Z,12Z)/24:0) + Coenzyme A; enzyme: diacylglycerol o-acyltransferase 1
DG(15:0/18:3(6Z,9Z,12Z)/0:0) + Gamma-linolenoyl-CoA => TG(15:0/18:3(6Z,9Z,12Z)/18:3(6Z,9Z,12Z)) + Coenzyme A; enzyme: diacylglycerol o-acyltransferase 1
DG(15:0/18:3(6Z,9Z,12Z)/0:0) + Eicosanoyl-CoA => TG(15:0/18:3(6Z,9Z,12Z)/20:0)[iso6] + Coenzyme A; enzyme: diacylglycerol o-acyltransferase 1
DG(15:0/18:3(6Z,9Z,12Z)/0:0) + Gondoyl-CoA => TG(15:0/18:3(6Z,9Z,12Z)/20:1(11Z))[iso6] + Coenzyme A; enzyme: diacylglycerol o-acyltransferase 1
DG(15:0/18:3(6Z,9Z,12Z)/0:0) + 5Z,8Z,11Z,14Z-eicosatetraenonyl-CoA => TG(15:0/18:3(6Z,9Z,12Z)/20:4(5Z,8Z,11Z,14Z)) + Coenzyme A; enzyme: diacylglycerol o-acyltransferase 1
DG(15:0/18:3(6Z,9Z,12Z)/0:0) + Docosanoyl-CoA => TG(15:0/18:3(6Z,9Z,12Z)/22:0) + Coenzyme A; enzyme: diacylglycerol o-acyltransferase 1
DG(15:0/18:3(6Z,9Z,12Z)/0:0) + Erucoyl-CoA => TG(15:0/18:3(6Z,9Z,12Z)/22:1(13Z)) + Coenzyme A; enzyme: diacylglycerol o-acyltransferase 1
DG(15:0/18:3(6Z,9Z,12Z)/0:0) + Clupanodonyl CoA => TG(15:0/18:3(6Z,9Z,12Z)/22:5(7Z,10Z,13Z,16Z,19Z))[iso6] + Coenzyme A; enzyme: diacylglycerol o-acyltransferase 1
DG(15:0/18:3(6Z,9Z,12Z)/0:0) + Tetracosanoyl-CoA => TG(15:0/18:3(6Z,9Z,12Z)/24:0) + Coenzyme A; enzyme: diacylglycerol o-acyltransferase 1
DG(15:0/18:3(9Z,12Z,15Z)/0:0) + Eicosanoyl-CoA => TG(15:0/18:3(9Z,12Z,15Z)/20:0)[iso6] + Coenzyme A; enzyme: diacylglycerol o-acyltransferase 1
DG(15:0/18:3(9Z,12Z,15Z)/0:0) + Gondoyl-CoA => TG(15:0/18:3(9Z,12Z,15Z)/20:1(11Z))[iso6] + Coenzyme A; enzyme: diacylglycerol o-acyltransferase 1
DG(15:0/18:3(9Z,12Z,15Z)/0:0) + 5Z,8Z,11Z,14Z-eicosatetraenonyl-CoA => TG(15:0/18:3(9Z,12Z,15Z)/20:4(5Z,8Z,11Z,14Z)) + Coenzyme A; enzyme: diacylglycerol o-acyltransferase 1
DG(15:0/18:3(9Z,12Z,15Z)/0:0) + Docosanoyl-CoA => TG(15:0/18:3(9Z,12Z,15Z)/22:0) + Coenzyme A; enzyme: diacylglycerol o-acyltransferase 1
DG(15:0/18:3(9Z,12Z,15Z)/0:0) + Erucoyl-CoA => TG(15:0/18:3(9Z,12Z,15Z)/22:1(13Z)) + Coenzyme A; enzyme: diacylglycerol o-acyltransferase 1
DG(15:0/18:3(9Z,12Z,15Z)/0:0) + Clupanodonyl CoA => TG(15:0/18:3(9Z,12Z,15Z)/22:5(7Z,10Z,13Z,16Z,19Z))[iso6] + Coenzyme A; enzyme: diacylglycerol o-acyltransferase 1
DG(15:0/18:3(9Z,12Z,15Z)/0:0) + Tetracosanoyl-CoA => TG(15:0/18:3(9Z,12Z,15Z)/24:0) + Coenzyme A; enzyme: diacylglycerol o-acyltransferase 1
DG(15:0/18:4(6Z,9Z,12Z,15Z)/0:0) + Eicosanoyl-CoA => TG(15:0/18:4(6Z,9Z,12Z,15Z)/20:0)[iso6] + Coenzyme A; enzyme: diacylglycerol o-acyltransferase 1
DG(15:0/18:4(6Z,9Z,12Z,15Z)/0:0) + Gondoyl-CoA => TG(15:0/18:4(6Z,9Z,12Z,15Z)/20:1(11Z))[iso6] + Coenzyme A; enzyme: diacylglycerol o-acyltransferase 1
DG(15:0/18:4(6Z,9Z,12Z,15Z)/0:0) + 5Z,8Z,11Z,14Z-eicosatetraenonyl-CoA => TG(15:0/18:4(6Z,9Z,12Z,15Z)/20:4(5Z,8Z,11Z,14Z)) + Coenzyme A; enzyme: diacylglycerol o-acyltransferase 1
DG(15:0/18:4(6Z,9Z,12Z,15Z)/0:0) + Docosanoyl-CoA => TG(15:0/18:4(6Z,9Z,12Z,15Z)/22:0) + Coenzyme A; enzyme: diacylglycerol o-acyltransferase 1
DG(15:0/18:4(6Z,9Z,12Z,15Z)/0:0) + Erucoyl-CoA => TG(15:0/18:4(6Z,9Z,12Z,15Z)/22:1(13Z)) + Coenzyme A; enzyme: diacylglycerol o-acyltransferase 1
DG(15:0/18:4(6Z,9Z,12Z,15Z)/0:0) + Clupanodonyl CoA => TG(15:0/18:4(6Z,9Z,12Z,15Z)/22:5(7Z,10Z,13Z,16Z,19Z))[iso6] + Coenzyme A; enzyme: diacylglycerol o-acyltransferase 1
DG(15:0/18:4(6Z,9Z,12Z,15Z)/0:0) + Tetracosanoyl-CoA => TG(15:0/18:4(6Z,9Z,12Z,15Z)/24:0) + Coenzyme A; enzyme: diacylglycerol o-acyltransferase 1
DG(15:0/20:0/0:0) + Eicosanoyl-CoA => TG(15:0/20:0/20:0) + Coenzyme A; enzyme: diacylglycerol o-acyltransferase 1
DG(15:0/20:0/0:0) + Gondoyl-CoA => TG(15:0/20:0/20:1(11Z)) + Coenzyme A; enzyme: diacylglycerol o-acyltransferase 1
DG(15:0/20:0/0:0) + 5Z,8Z,11Z,14Z-eicosatetraenonyl-CoA => TG(15:0/20:0/20:4(5Z,8Z,11Z,14Z)) + Coenzyme A; enzyme: diacylglycerol o-acyltransferase 1
DG(15:0/20:0/0:0) + Docosanoyl-CoA => TG(15:0/20:0/22:0) + Coenzyme A; enzyme: diacylglycerol o-acyltransferase 1
DG(15:0/20:0/0:0) + Erucoyl-CoA => TG(15:0/20:0/22:1(13Z)) + Coenzyme A; enzyme: diacylglycerol o-acyltransferase 1
DG(15:0/20:0/0:0) + Clupanodonyl CoA => TG(15:0/20:0/22:5(7Z,10Z,13Z,16Z,19Z)) + Coenzyme A; enzyme: diacylglycerol o-acyltransferase 1
DG(15:0/20:0/0:0) + Tetracosanoyl-CoA => TG(15:0/20:0/24:0) + Coenzyme A; enzyme: diacylglycerol o-acyltransferase 1
DG(15:0/20:1(11Z)/0:0) + Gondoyl-CoA => TG(15:0/20:1(11Z)/20:1(11Z)) + Coenzyme A; enzyme: diacylglycerol o-acyltransferase 1
DG(15:0/20:1(11Z)/0:0) + 5Z,8Z,11Z,14Z-eicosatetraenonyl-CoA => TG(15:0/20:1(11Z)/20:4(5Z,8Z,11Z,14Z)) + Coenzyme A; enzyme: diacylglycerol o-acyltransferase 1
DG(15:0/20:1(11Z)/0:0) + Docosanoyl-CoA => TG(15:0/20:1(11Z)/22:0) + Coenzyme A; enzyme: diacylglycerol o-acyltransferase 1
DG(15:0/20:1(11Z)/0:0) + Erucoyl-CoA => TG(15:0/20:1(11Z)/22:1(13Z)) + Coenzyme A; enzyme: diacylglycerol o-acyltransferase 1
DG(15:0/20:1(11Z)/0:0) + Clupanodonyl CoA => TG(15:0/20:1(11Z)/22:5(7Z,10Z,13Z,16Z,19Z)) + Coenzyme A; enzyme: diacylglycerol o-acyltransferase 1
DG(15:0/20:1(11Z)/0:0) + Tetracosanoyl-CoA => TG(15:0/20:1(11Z)/24:0) + Coenzyme A; enzyme: diacylglycerol o-acyltransferase 1
DG(15:0/20:2(11Z,14Z)/0:0) + 5Z,8Z,11Z,14Z-eicosatetraenonyl-CoA => TG(15:0/20:2(11Z,14Z)/20:4(5Z,8Z,11Z,14Z))[iso6] + Coenzyme A; enzyme: diacylglycerol o-acyltransferase 1
DG(15:0/20:2(11Z,14Z)/0:0) + Docosanoyl-CoA => TG(15:0/20:2n6/22:0) + Coenzyme A; enzyme: diacylglycerol o-acyltransferase 1
DG(15:0/20:2(11Z,14Z)/0:0) + Erucoyl-CoA => TG(15:0/20:2n6/22:1(13Z)) + Coenzyme A; enzyme: diacylglycerol o-acyltransferase 1
DG(15:0/20:2(11Z,14Z)/0:0) + Clupanodonyl CoA => TG(15:0/20:2n6/22:5(7Z,10Z,13Z,16Z,19Z)) + Coenzyme A; enzyme: diacylglycerol o-acyltransferase 1
DG(15:0/20:2(11Z,14Z)/0:0) + Tetracosanoyl-CoA => TG(15:0/20:2n6/24:0) + Coenzyme A; enzyme: diacylglycerol o-acyltransferase 1
DG(15:0/20:3(5Z,8Z,11Z)/0:0) + 5Z,8Z,11Z,14Z-eicosatetraenonyl-CoA => TG(15:0/20:3(5Z,8Z,11Z)/20:4(5Z,8Z,11Z,14Z)) + Coenzyme A; enzyme: diacylglycerol o-acyltransferase 1
DG(15:0/20:3(5Z,8Z,11Z)/0:0) + Docosanoyl-CoA => TG(15:0/20:3(5Z,8Z,11Z)/22:0) + Coenzyme A; enzyme: diacylglycerol o-acyltransferase 1
DG(15:0/20:3(5Z,8Z,11Z)/0:0) + Erucoyl-CoA => TG(15:0/20:3(5Z,8Z,11Z)/22:1(13Z)) + Coenzyme A; enzyme: diacylglycerol o-acyltransferase 1
DG(15:0/20:3(5Z,8Z,11Z)/0:0) + Clupanodonyl CoA => TG(15:0/20:3(5Z,8Z,11Z)/22:5(7Z,10Z,13Z,16Z,19Z)) + Coenzyme A; enzyme: diacylglycerol o-acyltransferase 1
DG(15:0/20:3(5Z,8Z,11Z)/0:0) + Tetracosanoyl-CoA => TG(15:0/20:3(5Z,8Z,11Z)/24:0) + Coenzyme A; enzyme: diacylglycerol o-acyltransferase 1
DG(15:0/20:3(8Z,11Z,14Z)/0:0) + 5Z,8Z,11Z,14Z-eicosatetraenonyl-CoA => TG(15:0/20:3(8Z,11Z,14Z)/20:4(5Z,8Z,11Z,14Z))[iso6] + Coenzyme A; enzyme: diacylglycerol o-acyltransferase 1
DG(15:0/20:3(8Z,11Z,14Z)/0:0) + Docosanoyl-CoA => TG(15:0/20:3n6/22:0) + Coenzyme A; enzyme: diacylglycerol o-acyltransferase 1
DG(15:0/20:3(8Z,11Z,14Z)/0:0) + Erucoyl-CoA => TG(15:0/20:3n6/22:1(13Z)) + Coenzyme A; enzyme: diacylglycerol o-acyltransferase 1
DG(15:0/20:3(8Z,11Z,14Z)/0:0) + Clupanodonyl CoA => TG(15:0/20:3n6/22:5(7Z,10Z,13Z,16Z,19Z)) + Coenzyme A; enzyme: diacylglycerol o-acyltransferase 1
DG(15:0/20:3(8Z,11Z,14Z)/0:0) + Tetracosanoyl-CoA => TG(15:0/20:3n6/24:0) + Coenzyme A; enzyme: diacylglycerol o-acyltransferase 1
DG(15:0/20:4(5Z,8Z,11Z,14Z)/0:0) + 5Z,8Z,11Z,14Z-eicosatetraenonyl-CoA => TG(15:0/20:4(5Z,8Z,11Z,14Z)/20:4(5Z,8Z,11Z,14Z))[iso3] + Coenzyme A; enzyme: diacylglycerol o-acyltransferase 1